Organism: Homo sapiens
Assembly: Oligomers initially contain 6-8 proteins but may coalesce into huge clusters

Components:
- BAK1 (Bcl-2 homologous antagonist/killer, UniProt Q16611), 8 copies

Reactome: R-HSA-114262
PDB structures: 5fmi, 2IMS
Evidence: physical interaction evidence used in manual assertion (ECO:0000353); intact:EBI-707383
References: PMID 14634621, PMID 32929280

Complex: BAK1 oligomer
Complex Portal accession: CPX-1989
Also called: BAK1 homo-oligomer; Activated BAK

Form membrane associated oligomers which create pore-like structures in the mittochondrial outer membrane, in response to cytotoxic signals, resulting in membrane damage and release of apoptotic mediators such as cytochrome C.

Properties: The core of the BAK homodimer, known as “BH3-in-groove homodimer (BGH),” is formed by symmetric association of two identical polypeptides consisting of helices alpha2-alpha5. The BGHs oligomerize via the alpha3-alpha5 interface with interface binding apparently mediated primarily by lipids, resulting in flexibility between oligomeric components.

Gene Ontology: mitochondrial outer membrane (GO:0005741); BAK complex (GO:0097145); positive regulation of mitochondrial outer membrane permeabilization involved in apoptotic signaling pathway (GO:1901030); positive regulation of release of cytochrome c from mitochondria (GO:0090200)